Organism: Homo sapiens
Source: PhosphoSitePlus regulatory sites

Modified sites with a known effect (3):
- T12 phosphorylation: KTFKQRRtFEQRVED | function: molecular association, regulation | protein binding: SQSTM1 (disrupted) | PMID 32589943
- K49 acetylation: KQLPVLDkTKFLVPD | function: protein stabilization | process: autophagy, inhibited | note: compromises LC3B lipidation in vitro and in HeLa cells, which leads to deficiency in the formation of autophagic structures and autophagic degradation | PMID 34590387
- T50 phosphorylation: QLPVLDKtKFLVPDH | domain ATG8 | function: molecular association, regulation | process: autophagy, induced; autophagy, inhibited | protein binding: ATG7 (disrupted); NBR1 (disrupted); SQSTM1 (disrupted); STX17 (disrupted); FYCO1 (disrupted); ATG4B (disrupted) | PMID 31857374; 34146484

Protein: MAP1LC3B (microtubule associated protein 1 light chain 3 beta)
Protein type: Autophagy; Microtubule-binding; Ubiquitin-like modifier; Vesicle
UniProt: Q9GZQ8
